Caption: Schematic of the molecular mechanism of KXS protecting rats against MID via Shh/Ptch1 signaling pathway.
Paper: Mitochondrial Protection and Against Glutamate Neurotoxicity via Shh/Ptch1 Signaling Pathway to Ameliorate Cognitive Dysfunction by Kaixin San in Multi-Infarct Dementia Rats. Xiaoqiong Li, et al. Oxid Med Cell Longev. 2021;2021:5590745. PMC8285175, F6
Pathway figure: Mitochondrial Protection and Against Glutamate Neurotoxicity via Shh/Ptch1 Signaling Pathway to Ameliorate Cognitive Dysfunction by Kaixin San in Multi-Infarct Dementia Rats
